nonylphenol
Gadus morhua, Comparative Toxicogenomics Database, MeSH C025256

Nonylphenol results in decreased expression of mRNA:
- CYP1A, CYP2C33, CYP3C1 (PMID 19167021)

Nonylphenol results in decreased activity of protein:
- CYP1A, CYP3A (PMID 15701172)

Nonylphenol results in increased expression of mRNA:
- GSTP1 (PMID 19167021)

Nonylphenol results in increased expression of protein:
- ZRP (PMID 16621060)

Interactions in context:
- [Ketoconazole co-treated with nonylphenol] results in increased expression of and results in increased activity of CYP1A protein (PMID 15701172)
- [Ketoconazole co-treated with nonylphenol] results in decreased activity of CYP3A protein (PMID 15701172)
